# 2-haloacrylate reductase
KEGG ortholog K21839
Symbol: caa43
EC: 1.3.1.103

## Functional classification
* KEGG Orthology (KO) > Not Included in Pathway or Brite > Unclassified: metabolism > Enzymes with EC numbers
* Enzymes > 1. Oxidoreductases > 1.3  Acting on the CH-CH group of donors > 1.3.1  With NAD+ or NADP+ as acceptor > 1.3.1.103  2-haloacrylate reductase

## Cross-references
* COG: COG0604
* GO: 0102523

## References
* Kurata A et al. 2-Haloacrylate reductase, a novel enzyme of the medium chain dehydrogenase/reductase superfamily that catalyzes the reduction of a carbon-carbon double bond of unsaturated organohalogen compounds. J Biol Chem 280:20286-91 (2005) doi:10.1074/jbc.M414605200
